Proposed model of pleiotropic roles of Ca+2/calmodulin-dependent (CAMK) pathways regulating cadmium toxicity in human osteoblast-like cells
Pleiotropic roles of Ca+2/calmodulin-dependent pathways in regulating cadmium-induced toxicity in human osteoblast-like cell lines. Thao T. Ha, et al. Toxicol Lett. ;260:18-27. PMC5671922, F6

Proposed model of pleiotropic roles of Ca+2/calmodulin-dependent (CAMK) pathways regulating cadmium toxicity in human osteoblast-like cells. The calmodulin-dependent PDE pathway facilitates cadmium-induced ERK activation leading to apoptosis, while having no detectable effect cadmium-induced ALP activity. In contrast, the CAMKK pathway plays a protective role against cadmium-induced osteotoxicity via ERK signaling. This study did not detect involvement of the CAMKII pathway in cadmium-induced osteotoxicity.

Candidate Homo sapiens genes, from OCR of the figure and alias matching: CD2, CAMK2G, ALDH7A1, PDE2A, PDE9A, PDE10A, PDE11A, PDE1A, PDE1B, PDE1C, PDE3A, PDE3B, PDE4A, PDE4B, PDE4C, PDE4D, PDE6A, PDE6B, PDE6C, PDE7A, PDE7B, PDE8A, PDE8B, CAMKK2, EPHB2, MAPK1, MAPK3, ALPP, ATHS, SLPI, CCL27, ATRNL1, PDLIM3, NAT10, ASRGL1
